Organism: Salmonella dublin (strain CT_02021853)

Sub-pathway: succinate from succinyl-CoA (ligase route)
Step 1 of 1: Succinate--CoA ligase [ADP-forming] subunit beta, gene sucC (SeD_A0832), UniProt B5FNF9, EC 6.2.1.5
  succinyl-CoA + ADP + phosphate => succinate + ATP + CoA [RHEA:17661]
  succinyl-CoA + GDP + phosphate => GTP + succinate + CoA [RHEA:22120]
  Cofactors: Mg(2+)
  Function: Succinyl-CoA synthetase functions in the citric acid cycle (TCA), coupling the hydrolysis of succinyl-CoA to the synthesis of either ATP or GTP and thus represents the only step of substrate-level phosphorylation in the TCA. The beta subunit provides nucleotide specificity of the enzyme and binds the substrate succinate, while the binding sites for coenzyme A and phosphate are found in the alpha subunit.
  Evidence for the pathway: by sequence model

Pathway: tricarboxylic acid cycle (carbohydrate metabolism) in Salmonella dublin (strain CT_02021853).
